Left side:
- N-acyl-1-O-(1Z-alkenyl)-2-acyl-sn-glycero-3-phosphoethanolamine [N-acyl-1-[(1Z)-alkenyl]-2-acyl-sn-glycero-3-phosphoethanolamine(1−)]: CHEBI:140451; formula C9H12NO8PR3, charge -1; SMILES [1*]/C=C\OC[C@H](COP(=O)([O-])OCCNC([3*])=O)OC([2*])=O
- H2O [water]: CHEBI:15377; formula H2O, charge 0; SMILES O
Right side:
- N-acyl-1-O-(1Z-alkenyl)-sn-glycero-3-phosphoethanolamine [N-acyl-1-[(1Z)-alkenyl]-sn-glycero-3-phosphoethanolamine(1−)]: CHEBI:140403; formula C8H13NO7PR2, charge -1; SMILES [1*]/C=C\OC[C@@H](O)COP(=O)([O-])OCCNC([3*])=O
- a fatty acid [fatty acid anion]: CHEBI:28868; formula CO2R, charge -1; SMILES *C(=O)[O-]
- H(+) [hydron]: CHEBI:15378; formula H, charge 1; SMILES [H+]
Reaction SMILES (left to right): [1*]/C=C\OC[C@H](COP(=O)([O-])OCCNC([3*])=O)OC([2*])=O.[H]O[H]>>[1*]/C=C\OC[C@@H](O)COP(=O)([O-])OCCNC([3*])=O.*C(=O)[O-].[H+]
Status: approved, chemically balanced.

Literature: PMID:25853435

These participants make up RHEA:75911: N-acyl-1-O-(1Z-alkenyl)-2-acyl-sn-glycero-3-phosphoethanolamine + H2O = N-acyl-1-O-(1Z-alkenyl)-sn-glycero-3-phosphoethanolamine + a fatty acid + H(+)
General form of 1 reaction(s):
- 1-O-(1Z-octadecenoyl)-2-(9Z-octadecenoyl)-sn-glycero-3-phospho-N-hexadecanoyl-ethanolamine + H2O = 1-O-(1Z-octadecenyl)-sn-glycero-3-phospho-N-hexadecanoyl-ethanolamine + (9Z)-octadecenoate + H(+) (RHEA:55240)
